Xanthone Biosynthetic Pathway in Plants: A Review
Xanthone Biosynthetic Pathway in Plants: A Review. Juwairiah Remali, et al. Front Plant Sci. 2022;13:809497. PMC9024401, F4

Proposed biosynthetic pathways of several xanthone derivatives derived from 1,3,5-trihydroxyxanthone precursor. X6H, xanthone 6-hydroxylase. Dotted arrows indicate hypothetical/proposed pathways while protein activities detected at the molecular level are in bold (refer to ).
